# Isomaltose
KEGG compound C00252
Also called: Brachiose

[Properties]
- Formula: C12H22O11
- Exact mass: 342.1162
- Mol weight: 342.30

[Reactions]
- Isomaltose + H2O <=> alpha-D-Glucose + D-Glucose (R01718, EC 3.2.1.10)
- Dextran <=> Isomaltose (R11309, EC 3.2.1.11)
- Cyclobis-1,6-alpha-nigerosyl + 2 H2O <=> 2 Isomaltose (R11788, EC 3.2.1.204)
- alpha-Isomaltosyl-1,3-isomaltose + H2O <=> 2 Isomaltose (R11790, EC 3.2.1.204)
- Isomaltose + H2O <=> beta-D-Glucose + D-Glucose (R11791, EC 3.2.1.205)

[Pathways]
- Starch and sucrose metabolism (map00500)
- Metabolic pathways (map01100)

[Classification]
- Compounds with biological roles > Carbohydrates > Oligosaccharides > Disaccharides

[Comment]
- Same as: G01318

[Cross-references]
- CAS: 499-40-1
- PubChem: 3551
- ChEBI: 28189
- KNApSAcK: C00018660
- J-GLOBAL: J150.529G
